FOXA1 (forkhead box A1)
Signalling relations curated in SPIKE. Organism: Homo sapiens.

Upstream: RARA regulates (effect not stated) FOXA1 by transcription regulation [Balmer 2005, PMID 16081280]
Interacts with: AR (IP) [PMID 12750453, 16713569]; ONECUT1 [PMID 12509444]